Organism: Arabidopsis thaliana
Source: PlantGSEA

Genes (34):
- BGAL17 (beta-galactosidase 17)
- AT5G18200 (putative galactose-1-phosphate uridyltransferase)
- GALK (Mevalonate/galactokinase family protein)
- cwINV4 (cell wall invertase 4)
- PFK3 (phosphofructokinase 3)
- UGP2 (UDP-glucose pyrophosphorylase 2)
- ATBETAFRUCT4 (Glycosyl hydrolases family 32 protein)
- PFK1 (phosphofructokinase 1)
- UGE5 (UDP-D-glucose/UDP-D-galactose 4-epimerase 5)
- UGE2 (UDP-D-glucose/UDP-D-galactose 4-epimerase 2)
- UGE3 (UDP-D-glucose/UDP-D-galactose 4-epimerase 3)
- ATBFRUCT1 (Glycosyl hydrolases family 32 protein)
- RHD1 (NAD(P)-binding Rossmann-fold superfamily protein)
- GalAK (galacturonic acid kinase)
- BGAL2 (beta-galactosidase 2)
- HXK2 (hexokinase 2)
- PFK6 (phosphofructokinase 6)
- PGM3 (Phosphoglucomutase/phosphomannomutase family protein)
- AT3G54440 (glycoside hydrolase family 2 protein)
- PGM2 (Phosphoglucomutase/phosphomannomutase family protein)
- RSW3 (Glycosyl hydrolases family 31 protein)
- HXK3 (hexokinase 3)
- AT5G11720 (Glycosyl hydrolases family 31 protein)
- AT3G45940 (Glycosyl hydrolases family 31 protein)
- AT1G62660 (Glycosyl hydrolases family 32 protein)
- PFK7 (phosphofructokinase 7)
- PFK5 (phosphofructokinase 5)
- AT3G56310 (Melibiase family protein)
- HKL3 (hexokinase-like 3)
- PGM
- UGE1 (UDP-D-glucose/UDP-D-galactose 4-epimerase 1)
- HXK1 (hexokinase 1)
- PFK4 (phosphofructokinase 4)
- SIP1 (seed imbibition 1)

Gene set: KEGG_GALACTOSE_METABOLISM
Galactose metabolism
Collection: other
